homoserine kinase
Rhea reaction RHEA:13985 (part 2 of 2)

Enzyme classification: EC 2.7.1.39, homoserine kinase
Equation: L-homoserine + ATP = O-phospho-L-homoserine + ADP + H(+)
Left side:
- L-homoserine [L-homoserine zwitterion]: CHEBI:57476; formula C4H9NO3, charge 0; SMILES [NH3+][C@@H](CCO)C(=O)[O-]
- ATP [ATP(4−)]: CHEBI:30616; formula C10H12N5O13P3, charge -4; SMILES Nc1ncnc2c1ncn2[C@@H]1O[C@H](COP(=O)([O-])OP(=O)([O-])OP(=O)([O-])[O-])[C@@H](O)[C@H]1O
Right side:
- O-phospho-L-homoserine [O-phosphonato-L-homoserine(2−)]: CHEBI:57590; formula C4H8NO6P, charge -2; SMILES [NH3+][C@@H](CCOP(=O)([O-])[O-])C(=O)[O-]
- ADP [ADP(3−)]: CHEBI:456216; formula C10H12N5O10P2, charge -3; SMILES Nc1ncnc2c1ncn2[C@@H]1O[C@H](COP(=O)([O-])OP(=O)([O-])[O-])[C@@H](O)[C@H]1O
- H(+) [hydron]: CHEBI:15378; formula H, charge 1; SMILES [H+]
Reaction SMILES (left to right): [NH3+][C@@H](CCO)C(=O)[O-].NC1=NC=NC2=C1N=CN2[C@@H]1O[C@H](COP(=O)([O-])OP(=O)([O-])OP(=O)([O-])[O-])[C@@H](O)[C@H]1O>>[NH3+][C@@H](CCOP(=O)([O-])[O-])C(=O)[O-].NC1=NC=NC2=C1N=CN2[C@@H]1O[C@H](COP(=O)([O-])OP(=O)([O-])[O-])[C@@H](O)[C@H]1O.[H+]
Status: approved, chemically balanced.
Gene Ontology function: GO:0004413 homoserine kinase activity
Cross-references: EcoCyc HOMOSERKIN-RXN; MetaCyc HOMOSERKIN-RXN; KEGG R01771

- Methanopyrus kandleri (strain AV19 / DSM 6324 / JCM 9639 / NBRC 100938): thrB, Homoserine kinase (Q8TYG6; by sequence model)
- Methylobacillus flagellatus (strain ATCC 51484 / DSM 6875 / VKM B-1610 / KT): thrB, Homoserine kinase (Q9RAM6)
- Methylobacillus glycogenes: thrB, Homoserine kinase (O32378)
- Methylobacterium nodulans (strain LMG 21967 / CNCM I-2342 / ORS 2060): thrB, Homoserine kinase (B8ILM3; by sequence model)
- Methylobacterium radiotolerans (strain ATCC 27329 / DSM 1819 / JCM 2831 / NBRC 15690 / NCIMB 10815 / 0-1): thrB, Homoserine kinase (B1M3E0; by sequence model)
- Methylobacterium sp. (strain 4-46): thrB, Homoserine kinase (B0UKH0; by sequence model)
- Methylocella silvestris (strain DSM 15510 / CIP 108128 / LMG 27833 / NCIMB 13906 / BL2): thrB, Homoserine kinase (B8EPM3; by sequence model)
- Methylorubrum populi (strain ATCC BAA-705 / NCIMB 13946 / BJ001) (Methylobacterium populi): thrB, Homoserine kinase (B1ZC86; by sequence model)
- Microchaete diplosiphon (Fremyella diplosiphon): thrB, Homoserine kinase (P04947)
- Moorella thermoacetica (strain ATCC 39073 / JCM 9320): thrB, Homoserine kinase (Q2RIX1; by sequence model)
- Mycobacterium bovis (strain ATCC BAA-935 / AF2122/97): thrB, Homoserine kinase (P65225; by sequence model)
- Mycobacterium leprae (strain Br4923): thrB, Homoserine kinase (B8ZR28; by sequence model)
- Mycobacterium leprae (strain TN): thrB, Homoserine kinase (P45836; by sequence model)
- Mycobacterium sp. (strain JLS): thrB, Homoserine kinase (A3Q3C9; by sequence model)
- Mycobacterium sp. (strain KMS): thrB, Homoserine kinase (A1UK02; by sequence model)
- Mycobacterium sp. (strain MCS): thrB, Homoserine kinase (Q1B535; by sequence model)
- Mycobacterium tuberculosis (strain ATCC 25618 / H37Rv): thrB, Homoserine kinase (P9WKE7; by sequence model)
- Mycobacterium tuberculosis (strain CDC 1551 / Oshkosh): thrB, Homoserine kinase (P9WKE6; by sequence model)
- Mycobacterium ulcerans (strain Agy99): thrB, Homoserine kinase (A0PUL4; by sequence model)
- Mycobacteroides abscessus (strain ATCC 19977 / DSM 44196 / CCUG 20993 / CIP 104536 / JCM 13569 / NCTC 13031 / TMC 1543 / L948) (Mycobacterium abscessus): thrB, Homoserine kinase (B1MLU6; by sequence model)
- Mycolicibacterium paratuberculosis (strain ATCC BAA-968 / K-10) (Mycobacterium paratuberculosis): thrB, Homoserine kinase (Q73X44; by sequence model)
- Mycolicibacterium smegmatis (strain ATCC 700084 / mc(2)155) (Mycobacterium smegmatis): thrB, Homoserine kinase (A0R219; by sequence model)
- Mycolicibacterium vanbaalenii (strain DSM 7251 / JCM 13017 / BCRC 16820 / KCTC 9966 / NRRL B-24157 / PYR-1) (Mycobacterium vanbaalenii): thrB, Homoserine kinase (A1TD73; by sequence model)
- Natranaerobius thermophilus (strain ATCC BAA-1301 / DSM 18059 / JW/NM-WN-LF): thrB, Homoserine kinase (B2A8C9; by sequence model)
- Natronomonas pharaonis (strain ATCC 35678 / DSM 2160 / CIP 103997 / JCM 8858 / NBRC 14720 / NCIMB 2260 / Gabara) (Halobacterium pharaonis): thrB, Homoserine kinase (Q3INF0; by sequence model)
- Nautilia profundicola (strain ATCC BAA-1463 / DSM 18972 / AmH): thrB, Homoserine kinase (B9L6E6; by sequence model)
- Neisseria meningitidis serogroup A / serotype 4A (strain DSM 15465 / Z2491): thrB, Homoserine kinase (Q9JWE5; by sequence model)
- Neisseria meningitidis serogroup B (strain ATCC BAA-335 / MC58): thrB, Homoserine kinase (Q4W557; by sequence model)
- Nitratiruptor sp. (strain SB155-2): thrB, Homoserine kinase (A6Q225; by sequence model)
- Nitrobacter hamburgensis (strain DSM 10229 / NCIMB 13809 / X14): thrB, Homoserine kinase (Q1QH29; by sequence model)
- Nitrobacter winogradskyi (strain ATCC 25391 / DSM 10237 / CIP 104748 / NCIMB 11846 / Nb-255): thrB, Homoserine kinase (Q3SP50; by sequence model)
- Nitrosomonas europaea (strain ATCC 19718 / CIP 103999 / KCTC 2705 / NBRC 14298): thrB, Homoserine kinase (Q82UL3; by sequence model)
- Nitrosomonas eutropha (strain DSM 101675 / C91 / Nm57): thrB, Homoserine kinase (Q0AHY7; by sequence model)
- Nitrosospira multiformis (strain ATCC 25196 / NCIMB 11849 / C 71): thrB, Homoserine kinase (Q2YBJ8; by sequence model)
- Nocardia farcinica (strain IFM 10152): thrB, Homoserine kinase (Q5Z0Z5; by sequence model)
- Nostoc punctiforme (strain ATCC 29133 / PCC 73102): thrB, Homoserine kinase (B2J7E8; by sequence model)
- Nostoc sp. (strain PCC 7120 / SAG 25.82 / UTEX 2576): thrB, Homoserine kinase (Q8YZV9)
- Oceanobacillus iheyensis (strain DSM 14371 / CIP 107618 / JCM 11309 / KCTC 3954 / HTE831): thrB, Homoserine kinase (Q8ET01; by sequence model)
- Paraburkholderia phymatum (strain DSM 17167 / CIP 108236 / LMG 21445 / STM815) (Burkholderia phymatum): thrB, Homoserine kinase (B2JQI5; by sequence model)
- Paraburkholderia phytofirmans (strain DSM 17436 / LMG 22146 / PsJN) (Burkholderia phytofirmans): thrB, Homoserine kinase (B2T9I7; by sequence model)
- Paraburkholderia xenovorans (strain LB400): thrB, Homoserine kinase (Q13RY4; by sequence model)
- Paramagnetospirillum magneticum (strain ATCC 700264 / AMB-1) (Magnetospirillum magneticum): thrB, Homoserine kinase (Q2W9A8; by sequence model)
- Parasynechococcus marenigrum (strain WH8102): thrB, Homoserine kinase (Q7U659; by sequence model)
- Parvibaculum lavamentivorans (strain DS-1 / DSM 13023 / NCIMB 13966): thrB, Homoserine kinase (A7HQX5; by sequence model)
- Pasteurella multocida (strain Pm70): thrB, Homoserine kinase (Q9CPD3; by sequence model)
- Pectobacterium atrosepticum (strain SCRI 1043 / ATCC BAA-672) (Erwinia carotovora subsp. atroseptica): thrB, Homoserine kinase (Q6D0A9; by sequence model)
- Pectobacterium carotovorum subsp. carotovorum (strain PC1): thrB, Homoserine kinase (C6DF18; by sequence model)
- Persephonella marina (strain DSM 14350 / EX-H1): thrB, Homoserine kinase (C0QQC5; by sequence model)
- Petrotoga mobilis (strain DSM 10674 / SJ95): thrB, Homoserine kinase (A9BGN7; by sequence model)
- Phenylobacterium zucineum (strain HLK1): thrB, Homoserine kinase (B4R8T4; by sequence model)
- Photobacterium profundum (strain SS9): thrB, Homoserine kinase (Q6LUP9; by sequence model)
- Photorhabdus laumondii subsp. laumondii (strain DSM 15139 / CIP 105565 / TT01) (Photorhabdus luminescens subsp. laumondii): thrB, Homoserine kinase (Q7N8Z5; by sequence model)
- Picosynechococcus sp. (strain ATCC 27264 / PCC 7002 / PR-6) (Agmenellum quadruplicatum): thrB, Homoserine kinase (B1XLE7; by sequence model)
- Picrophilus torridus (strain ATCC 700027 / DSM 9790 / JCM 10055 / NBRC 100828 / KAW 2/3): thrB, Homoserine kinase (Q6L1U1; by sequence model)
- Polaromonas naphthalenivorans (strain CJ2): thrB, Homoserine kinase (A1VMB2; by sequence model)
- Prochlorococcus marinus (strain MIT 9215): thrB, Homoserine kinase (A8G3W1; by sequence model)
- Prochlorococcus marinus (strain MIT 9301): thrB, Homoserine kinase (A3PBW9; by sequence model)
- Prochlorococcus marinus (strain MIT 9303): thrB, Homoserine kinase (A2CAU0; by sequence model)
- Prochlorococcus marinus (strain MIT 9312): thrB, Homoserine kinase (Q31BT9; by sequence model)
- Prochlorococcus marinus (strain MIT 9313): thrB, Homoserine kinase (Q7V8D0; by sequence model)
- Prochlorococcus marinus (strain MIT 9515): thrB, Homoserine kinase (A2BVQ8; by sequence model)
- Prochlorococcus marinus (strain NATL1A): thrB, Homoserine kinase (A2C153; by sequence model)
- Prochlorococcus marinus (strain NATL2A): thrB, Homoserine kinase (Q46LV5; by sequence model)
- Prochlorococcus marinus (strain SARG / CCMP1375 / SS120): thrB, Homoserine kinase (Q7VBM6; by sequence model)
- Prochlorococcus marinus subsp. pastoris (strain CCMP1986 / NIES-2087 / MED4): thrB, Homoserine kinase (Q7V289; by sequence model)
- Pseudomonas aeruginosa (strain ATCC 15692 / DSM 22644 / CIP 104116 / JCM 14847 / LMG 12228 / 1C / PRS 101 / PAO1): thrB, Homoserine kinase (P29364)
- Pseudomonas aeruginosa (strain LESB58): thrB, Homoserine kinase (B7V732; by sequence model)
- Pseudomonas aeruginosa (strain UCBPP-PA14): thrB, Homoserine kinase (Q02DL4; by sequence model)
- Pyrobaculum aerophilum (strain ATCC 51768 / DSM 7523 / JCM 9630 / CIP 104966 / NBRC 100827 / IM2): thrB, Homoserine kinase (Q8ZZX3; by sequence model)
- Pyrobaculum calidifontis (strain DSM 21063 / JCM 11548 / VA1): thrB, Homoserine kinase (A3MT44; by sequence model)
- Pyrobaculum islandicum (strain DSM 4184 / JCM 9189 / GEO3): thrB, Homoserine kinase (A1RQK6; by sequence model)
- Pyrobaculum neutrophilum (strain DSM 2338 / JCM 9278 / NBRC 100436 / V24Sta) (Thermoproteus neutrophilus): thrB, Homoserine kinase (B1YDP4; by sequence model)
- Pyrococcus abyssi (strain GE5 / Orsay): thrB, Homoserine kinase (Q9UZV7; by sequence model)
- Pyrococcus furiosus (strain ATCC 43587 / DSM 3638 / JCM 8422 / Vc1): thrB, Homoserine kinase (Q8U1Z9; by sequence model)
- Pyrococcus horikoshii (strain ATCC 700860 / DSM 12428 / JCM 9974 / NBRC 100139 / OT-3): thrB, Homoserine kinase (O58814; by sequence model)
- Ralstonia nicotianae (strain ATCC BAA-1114 / GMI1000) (Ralstonia solanacearum): thrB, Homoserine kinase (Q8XX83; by sequence model)
- Ralstonia pickettii (strain 12J): thrB, Homoserine kinase (B2U942; by sequence model)
- Rhizobium etli (strain ATCC 51251 / DSM 11541 / JCM 21823 / NBRC 15573 / CFN 42): thrB, Homoserine kinase (Q2KBL3; by sequence model)
- Rhizobium etli (strain CIAT 652): thrB, Homoserine kinase (B3PSC0; by sequence model)
- Rhizobium johnstonii (strain DSM 114642 / LMG 32736 / 3841) (Rhizobium leguminosarum bv. viciae): thrB, Homoserine kinase (Q1MKH7; by sequence model)
- Rhizobium leguminosarum bv. trifolii (strain WSM2304): thrB, Homoserine kinase (B5ZSW0; by sequence model)
- Rhizobium meliloti (strain 1021) (Ensifer meliloti) (Sinorhizobium meliloti): thrB, Homoserine kinase (Q92RG1; by sequence model)
- Rhizobium rhizogenes (strain K84 / ATCC BAA-868) (Agrobacterium radiobacter): thrB, Homoserine kinase (B9JAQ3; by sequence model)
- Rhodococcus erythropolis (strain PR4 / NBRC 100887): thrB, Homoserine kinase (C1A1Z3; by sequence model)
- Rhodococcus opacus (strain B4): thrB, Homoserine kinase (C1AW13; by sequence model)
- Rhodopseudomonas palustris (strain ATCC BAA-98 / CGA009): thrB, Homoserine kinase (Q6N1Y2; by sequence model)
- Rhodopseudomonas palustris (strain BisA53): thrB, Homoserine kinase (Q07J29; by sequence model)
- Rhodopseudomonas palustris (strain BisB18): thrB, Homoserine kinase (Q20Z33; by sequence model)
- Rhodopseudomonas palustris (strain BisB5): thrB, Homoserine kinase (Q131J1; by sequence model)
- Rhodopseudomonas palustris (strain HaA2): thrB, Homoserine kinase (Q2J0F9; by sequence model)
- Rhodopseudomonas palustris (strain TIE-1): thrB, Homoserine kinase (B3Q6U2; by sequence model)
- Rhodospirillum rubrum (strain ATCC 11170 / ATH 1.1.1 / DSM 467 / LMG 4362 / NCIMB 8255 / S1): thrB, Homoserine kinase (Q2RPU7; by sequence model)
- Saccharolobus islandicus (strain L.S.2.15 / Lassen #1) (Sulfolobus islandicus): thrB, Homoserine kinase (C3MK52; by sequence model)
- Saccharolobus islandicus (strain M.14.25 / Kamchatka #1) (Sulfolobus islandicus): thrB, Homoserine kinase (C3MU21; by sequence model)
- Saccharolobus islandicus (strain M.16.27) (Sulfolobus islandicus): thrB, Homoserine kinase (C3N0N3; by sequence model)
- Saccharolobus islandicus (strain M.16.4 / Kamchatka #3) (Sulfolobus islandicus): thrB, Homoserine kinase (C4KK76; by sequence model)
- Saccharolobus islandicus (strain Y.G.57.14 / Yellowstone #1) (Sulfolobus islandicus): thrB, Homoserine kinase (C3N8M1; by sequence model)
- Saccharolobus islandicus (strain Y.N.15.51 / Yellowstone #2) (Sulfolobus islandicus): thrB, Homoserine kinase (C3NM92; by sequence model)
- Saccharolobus solfataricus (strain ATCC 35092 / DSM 1617 / JCM 11322 / P2) (Sulfolobus solfataricus): thrB, Homoserine kinase (Q97W70; by sequence model)
- Salmonella agona (strain SL483): thrB, Homoserine kinase (B5F6C2; by sequence model)
- Salmonella arizonae (strain ATCC BAA-731 / CDC346-86 / RSK2980): thrB, Homoserine kinase (A9MR86; by sequence model)
- Salmonella choleraesuis (strain SC-B67): thrB, Homoserine kinase (Q57TQ2; by sequence model)
- Salmonella dublin (strain CT_02021853): thrB, Homoserine kinase (B5FH97; by sequence model)
- Salmonella enteritidis PT4 (strain P125109): thrB, Homoserine kinase (B5R5H5; by sequence model)
- Salmonella gallinarum (strain 287/91 / NCTC 13346): thrB, Homoserine kinase (B5REZ9; by sequence model)
- Salmonella heidelberg (strain SL476): thrB, Homoserine kinase (B4TIA4; by sequence model)
- Salmonella newport (strain SL254): thrB, Homoserine kinase (B4T6C6; by sequence model)
- Salmonella paratyphi A (strain AKU_12601): thrB, Homoserine kinase (B5BLG9; by sequence model)
- Salmonella paratyphi A (strain ATCC 9150 / SARB42): thrB, Homoserine kinase (Q5PDM3; by sequence model)
- Salmonella paratyphi B (strain ATCC BAA-1250 / SPB7): thrB, Homoserine kinase (A9MXH1; by sequence model)
- Salmonella paratyphi C (strain RKS4594): thrB, Homoserine kinase (C0Q4E3; by sequence model)
- Salmonella schwarzengrund (strain CVM19633): thrB, Homoserine kinase (B4TVY5; by sequence model)
- Salmonella typhi: thrB, Homoserine kinase (P65227; by sequence model)
- Salmonella typhimurium (strain LT2 / SGSC1412 / ATCC 700720): thrB, Homoserine kinase (P65226; by sequence model)
- Schizosaccharomyces pombe (strain 972 / ATCC 24843) (Fission yeast): thr1, Homoserine kinase (O43056; physiological direction left-to-right; by similarity)
- Serratia marcescens: thrB, Homoserine kinase (P27722)
- Serratia proteamaculans (strain 568): thrB, Homoserine kinase (A8G9K0; by sequence model)
- Shigella boydii serotype 18 (strain CDC 3083-94 / BS512): thrB, Homoserine kinase (B2U219; by sequence model)
- Shigella boydii serotype 4 (strain Sb227): thrB, Homoserine kinase (Q326L9; by sequence model)
- Shigella dysenteriae serotype 1 (strain Sd197): thrB, Homoserine kinase (Q32KB5; by sequence model)
- Shigella flexneri: thrB, Homoserine kinase (Q83MH9; by sequence model)
- Shigella flexneri serotype 5b (strain 8401): thrB, Homoserine kinase (Q0T8I5; by sequence model)
- Shigella sonnei (strain Ss046): thrB, Homoserine kinase (Q3Z611; by sequence model)
- Shouchella clausii (strain KSM-K16) (Alkalihalobacillus clausii): thrB, Homoserine kinase (Q5WDT6; by sequence model)
- Sinorhizobium fredii (strain NBRC 101917 / NGR234): thrB, Homoserine kinase (C3MHK2; by sequence model)
- Sinorhizobium medicae (strain WSM419) (Ensifer medicae): thrB, Homoserine kinase (A6U6V4; by sequence model)
- Sodalis glossinidius (strain morsitans): thrB, Homoserine kinase (Q2NVZ5; by sequence model)
- Solibacter usitatus (strain Ellin6076): thrB, Homoserine kinase (Q02AL5; by sequence model)
- Staphylococcus aureus (strain COL): thrB, Homoserine kinase (Q5HG90; by sequence model)
- Staphylococcus aureus (strain JH1): thrB, Homoserine kinase (A6U1F0; by sequence model)
- Staphylococcus aureus (strain JH9): thrB, Homoserine kinase (A5ISL2; by sequence model)
- Staphylococcus aureus (strain MRSA252): thrB, Homoserine kinase (Q6GH76; by sequence model)
- Staphylococcus aureus (strain MSSA476): thrB, Homoserine kinase (Q6G9M8; by sequence model)
- Staphylococcus aureus (strain MW2): thrB, Homoserine kinase (Q8NWV8; by sequence model)
- Staphylococcus aureus (strain Mu3 / ATCC 700698): thrB, Homoserine kinase (A7X1Y2; by sequence model)
- Staphylococcus aureus (strain Mu50 / ATCC 700699): thrB, Homoserine kinase (P65228; by sequence model)
- Staphylococcus aureus (strain N315): thrB, Homoserine kinase (P65229; by sequence model)
- Staphylococcus aureus (strain NCTC 8325 / PS 47): thrB, Homoserine kinase (Q2FYV2; by sequence model)
- Staphylococcus aureus (strain Newman): thrB, Homoserine kinase (A6QGN2; by sequence model)
- Staphylococcus aureus (strain USA300 / TCH1516): thrB, Homoserine kinase (A8Z213; by sequence model)
- Staphylococcus aureus (strain USA300): thrB, Homoserine kinase (Q2FHA3; by sequence model)
- Staphylococcus aureus (strain bovine RF122 / ET3-1): thrB, Homoserine kinase (Q2YXT6; by sequence model)
- Staphylococcus carnosus (strain TM300): thrB, Homoserine kinase (B9DP91; by sequence model)
- Staphylococcus epidermidis (strain ATCC 12228 / FDA PCI 1200): thrB, Homoserine kinase (Q8CSQ2; by sequence model)
- Staphylococcus epidermidis (strain ATCC 35984 / DSM 28319 / BCRC 17069 / CCUG 31568 / BM 3577 / RP62A): thrB, Homoserine kinase (Q5HPL2; by sequence model)
- Staphylococcus haemolyticus (strain JCSC1435): thrB, Homoserine kinase (Q4L639; by sequence model)
- Staphylococcus saprophyticus subsp. saprophyticus (strain ATCC 15305 / DSM 20229 / NCIMB 8711 / NCTC 7292 / S-41): thrB, Homoserine kinase (Q49XB7; by sequence model)
- Streptococcus agalactiae serotype III (strain NEM316): thrB, Homoserine kinase (Q8E546; by sequence model)
- Streptococcus agalactiae serotype Ia (strain ATCC 27591 / A909 / CDC SS700): thrB, Homoserine kinase (Q3K0X8; by sequence model)
- Streptococcus agalactiae serotype V (strain ATCC BAA-611 / 2603 V/R): thrB, Homoserine kinase (Q8DZI2; by sequence model)
- Streptococcus equi subsp. equi (strain 4047): thrB, Homoserine kinase (C0MA57; by sequence model)
- Streptococcus equi subsp. zooepidemicus (strain H70): thrB, Homoserine kinase (C0MEX3; by sequence model)
- Streptococcus gordonii (strain Challis / ATCC 35105 / BCRC 15272 / CH1 / DL1 / V288): thrB, Homoserine kinase (A8AWE1; by sequence model)
- Streptococcus mutans serotype c (strain ATCC 700610 / UA159): thrB, Homoserine kinase (Q8DUG4; by sequence model)
- Streptococcus pneumoniae (strain 70585): thrB, Homoserine kinase (C1C7W1; by sequence model)
- Streptococcus pneumoniae (strain ATCC 700669 / Spain 23F-1): thrB, Homoserine kinase (B8ZKK9; by sequence model)
- Streptococcus pneumoniae (strain ATCC BAA-255 / R6): thrB, Homoserine kinase (P0A3L8)
- Streptococcus pneumoniae (strain CGSP14): thrB, Homoserine kinase (B2IQH7; by sequence model)
- Streptococcus pneumoniae (strain Hungary19A-6): thrB, Homoserine kinase (B1ICG1; by sequence model)
- Streptococcus pneumoniae (strain JJA): thrB, Homoserine kinase (C1CEU9; by sequence model)
- Streptococcus pneumoniae (strain P1031): thrB, Homoserine kinase (C1CL69; by sequence model)
- Streptococcus pneumoniae (strain Taiwan19F-14): thrB, Homoserine kinase (C1CQZ4; by sequence model)
- Streptococcus pneumoniae serotype 19F (strain G54): thrB, Homoserine kinase (B5E5F6; by sequence model)
- Streptococcus pneumoniae serotype 2 (strain D39 / NCTC 7466): thrB, Homoserine kinase (Q04JY7; by sequence model)
- Streptococcus pneumoniae serotype 4 (strain ATCC BAA-334 / TIGR4): thrB, Homoserine kinase (P0A3L7)
- Streptococcus sanguinis (strain SK36): thrB, Homoserine kinase (A3CMQ4; by sequence model)
- Streptococcus suis (strain 05ZYH33): thrB, Homoserine kinase (A4VUI0; by sequence model)
- Streptococcus suis (strain 98HAH33): thrB, Homoserine kinase (A4W0S2; by sequence model)
- Streptococcus thermophilus (strain ATCC BAA-250 / LMG 18311): thrB, Homoserine kinase (Q5M5K5; by sequence model)
- Streptococcus thermophilus (strain ATCC BAA-491 / LMD-9): thrB, Homoserine kinase (Q03LY7; by sequence model)
- Streptococcus thermophilus (strain CNRZ 1066): thrB, Homoserine kinase (Q5M117; by sequence model)
- Streptococcus uberis (strain ATCC BAA-854 / 0140J): thrB, Homoserine kinase (B9DRZ0; by sequence model)
- Streptomyces avermitilis (strain ATCC 31267 / DSM 46492 / JCM 5070 / NBRC 14893 / NCIMB 12804 / NRRL 8165 / MA-4680): thrB, Homoserine kinase (Q82J66; by sequence model)
- Streptomyces coelicolor (strain ATCC BAA-471 / A3(2) / M145): thrB, Homoserine kinase (Q9ADB2; by sequence model)
- Sulfolobus acidocaldarius (strain ATCC 33909 / DSM 639 / JCM 8929 / NBRC 15157 / NCIMB 11770): thrB, Homoserine kinase (Q4JA46; by sequence model)
- Sulfurimonas denitrificans (strain ATCC 33889 / DSM 1251) (Thiomicrospira denitrificans (strain ATCC 33889 / DSM 1251)): thrB, Homoserine kinase (Q30SS8; by sequence model)
- Sulfurisphaera tokodaii (strain DSM 16993 / JCM 10545 / NBRC 100140 / 7) (Sulfolobus tokodaii): thrB, Homoserine kinase (Q975A7; by sequence model)
- Sulfurovum sp. (strain NBC37-1): thrB, Homoserine kinase (A6QBQ7; by sequence model)
- Symbiobacterium thermophilum (strain DSM 24528 / JCM 14929 / IAM 14863 / T): thrB, Homoserine kinase (Q67LA5; by sequence model)
- Synechococcus elongatus (strain ATCC 33912 / PCC 7942 / FACHB-805) (Anacystis nidulans R2): thrB, Homoserine kinase (Q31N99; by sequence model)
- Synechococcus sp. (strain ATCC 27144 / PCC 6301 / SAUG 1402/1) (Anacystis nidulans): thrB, Homoserine kinase (Q5N5W2; by sequence model)
- Synechococcus sp. (strain CC9311): thrB, Homoserine kinase (Q0I8Z9; by sequence model)
- Synechococcus sp. (strain CC9605): thrB, Homoserine kinase (Q3AKU3; by sequence model)
- Synechococcus sp. (strain CC9902): thrB, Homoserine kinase (Q3AYC9; by sequence model)
- Synechococcus sp. (strain RCC307): thrB, Homoserine kinase (A5GSI7; by sequence model)
- Synechococcus sp. (strain WH7803): thrB, Homoserine kinase (A5GJT4; by sequence model)
- Synechocystis sp. (strain ATCC 27184 / PCC 6803 / Kazusa): thrB, Homoserine kinase (P73646; by sequence model)
- Syntrophomonas wolfei subsp. wolfei (strain DSM 2245B / Goettingen): thrB, Homoserine kinase (Q0AXC8; by sequence model)
- Thermococcus gammatolerans (strain DSM 15229 / JCM 11827 / EJ3): thrB, Homoserine kinase (C5A1P1; by sequence model)
- Thermococcus kodakarensis (strain ATCC BAA-918 / JCM 12380 / KOD1) (Pyrococcus kodakaraensis (strain KOD1)): thrB, Homoserine kinase (Q5JH53; by sequence model)
- Thermoplasma acidophilum (strain ATCC 25905 / DSM 1728 / JCM 9062 / NBRC 15155 / AMRC-C165): thrB, Homoserine kinase (Q9HKR6; by sequence model)
- Thermoplasma volcanium (strain ATCC 51530 / DSM 4299 / JCM 9571 / NBRC 15438 / GSS1): thrB, Homoserine kinase (Q979X5; by sequence model)
- Thermosynechococcus vestitus (strain NIES-2133 / IAM M-273 / BP-1): thrB, Homoserine kinase (Q8DI27; by sequence model)
- Thermotoga maritima (strain ATCC 43589 / DSM 3109 / JCM 10099 / NBRC 100826 / MSB8): thrB, Homoserine kinase (Q9WZ15; by sequence model)
- Thermotoga petrophila (strain ATCC BAA-488 / DSM 13995 / JCM 10881 / RKU-1): thrB, Homoserine kinase (A5IJN0; by sequence model)
- Thermus thermophilus (strain ATCC 27634 / DSM 579 / HB8): thrB, Homoserine kinase (Q5SIH5; by sequence model)
- Thermus thermophilus (strain ATCC BAA-163 / DSM 7039 / HB27): thrB, Homoserine kinase (Q72IV3; by sequence model)
- Trichodesmium erythraeum (strain IMS101): thrB, Homoserine kinase (Q117D0; by sequence model)
- Trichormus variabilis (strain ATCC 29413 / PCC 7937) (Anabaena variabilis): thrB, Homoserine kinase (Q3M9C9; by sequence model)
- Vibrio atlanticus (strain LGP32) (Vibrio splendidus (strain Mel32)): thrB, Homoserine kinase (B7VJ36; by sequence model)
- Vibrio cholerae serotype O1 (strain ATCC 39315 / El Tor Inaba N16961): thrB, Homoserine kinase (Q9KPK4; by sequence model)
- Vibrio cholerae serotype O1 (strain ATCC 39541 / Classical Ogawa 395 / O395): thrB, Homoserine kinase (A5F5R9; by sequence model)
- Vibrio cholerae serotype O1 (strain M66-2): thrB, Homoserine kinase (C3LQD5; by sequence model)
- Vibrio parahaemolyticus serotype O3:K6 (strain RIMD 2210633): thrB, Homoserine kinase (Q87SC9; by sequence model)
- Vibrio vulnificus (strain CMCP6): thrB, Homoserine kinase (Q8DEP3; by sequence model)
- Vibrio vulnificus (strain YJ016): thrB, Homoserine kinase (Q7MNR4; by sequence model)
- Wolinella succinogenes (strain ATCC 29543 / DSM 1740 / CCUG 13145 / JCM 31913 / LMG 7466 / NCTC 11488 / FDC 602W) (Vibrio succinogenes): thrB, Homoserine kinase (Q7M7X6; by sequence model)
- Xanthobacter versatilis: thrB, Homoserine kinase (A7IHV6; by sequence model)
- Xanthomonas campestris pv. campestris (strain 8004): thrB, Homoserine kinase (Q4UU32; by sequence model)
- Xanthomonas campestris pv. campestris (strain ATCC 33913 / DSM 3586 / NCPPB 528 / LMG 568 / P 25): thrB, Homoserine kinase (Q8P9Q0; by sequence model)
- Xanthomonas campestris pv. campestris (strain B100): thrB, Homoserine kinase (B0RSK6; by sequence model)
- Xylella fastidiosa (strain 9a5c): thrB, Homoserine kinase (Q9PBC0; by sequence model)
- Xylella fastidiosa (strain M12): thrB, Homoserine kinase (B0U3B8; by sequence model)
- Xylella fastidiosa (strain M23): thrB, Homoserine kinase (B2I5Y6; by sequence model)
- Xylella fastidiosa (strain Temecula1 / ATCC 700964): thrB, Homoserine kinase (Q87C24; by sequence model)
- Yersinia enterocolitica serotype O:8 / biotype 1B (strain NCTC 13174 / 8081): thrB, Homoserine kinase (A1JJC7; by sequence model)
- Yersinia pestis: thrB, Homoserine kinase (Q8ZIN5; by sequence model)
- Yersinia pestis (strain Pestoides F): thrB, Homoserine kinase (A4TQG9; by sequence model)
- Yersinia pestis bv. Antiqua (strain Angola): thrB, Homoserine kinase (A9R025; by sequence model)
- Yersinia pestis bv. Antiqua (strain Antiqua): thrB, Homoserine kinase (Q1C0K9; by sequence model)
- Yersinia pestis bv. Antiqua (strain Nepal516): thrB, Homoserine kinase (Q1CMW6; by sequence model)
- Yersinia pseudotuberculosis serotype I (strain IP32953): thrB, Homoserine kinase (Q66ET8; by sequence model)
- Yersinia pseudotuberculosis serotype IB (strain PB1/+): thrB, Homoserine kinase (B2K3L2; by sequence model)
- Yersinia pseudotuberculosis serotype O:1b (strain IP 31758): thrB, Homoserine kinase (A7FMF2; by sequence model)
- Yersinia pseudotuberculosis serotype O:3 (strain YPIII): thrB, Homoserine kinase (B1JL13; by sequence model)
- Zymomonas mobilis subsp. mobilis (strain ATCC 31821 / ZM4 / CP4): thrB, Homoserine kinase (O69015; by sequence model)

Literature: PMID:10562426, PMID:19761441, PMID:13823379, PMID:8973190
